MNXR132604: phosphatidylcholine--sterol O-acyltransferase

Reaction: 1-Acyl-sn-glycero-3-phosphocholine (MNXM1107999) + Cholesterol ester (MNXM740180) = Cholesterol (MNXM726123) + phosphatidylcholine(1+) (MNXM726687)
Not balanced or not checked.
Compounds:
- 1-Acyl-sn-glycero-3-phosphocholine (MNXM1107999; sabiorkM:7169), C9H20NO7P*, charge 1, SMILES [*]C(=O)OCC(O)COP(=O)(O)OCC[N+](C)(C)C
- Cholesterol ester (MNXM740180; sabiorkM:2440), C28H45O2*, charge 0, SMILES [*]C(=O)OC1CCC2(C)C(=CCC3C2CCC2(C)C(C(C)CCCC(C)C)CCC32)C1
- Cholesterol (MNXM726123; sabiorkM:1964), C27H46O, charge 0, SMILES CC(C)CCC[C@@H](C)[C@H]1CC[C@H]2[C@@H]3CC=C4C[C@@H](O)CC[C@]4(C)[C@H]3CC[C@]12C
- phosphatidylcholine(1+) (MNXM726687; chebi:49183), C10H19NO8P*2, charge 1, SMILES [*]C(=O)OCC(COP(=O)(O)OCC[N+](C)(C)C)OC([*])=O
EC numbers: 2.3.1.43 (phosphatidylcholine--sterol O-acyltransferase)

The same reaction in each source database:
- SABIO-RK 14076: Cholesterol + Phosphatidylcholine = Cholesterol ester + 1-Acyl-sn-glycero-3-phosphocholine
